BIO6 Scer KAPA synthetase involved in biotin biosynthesis
Organism: Saccharomyces cerevisiae S288C
Type: Gene Ontology causal activity model
Gene products: BIO6

Activities:
1. 8-amino-7-oxononanoate synthase activity, enabled by BIO6 [PMID 18073433]
   occurs in: cellular_component [GO_REF:0000015]
   part of: biotin biosynthetic process [PMID 16269718, PMID 18073433]